Slc8a3 (MGI:MGI:107976)
Organism: Mus musculus
Type: Gene Ontology causal activity model

Annotated activities:
- Slc8a3 has calcium:monoatomic cation antiporter activity [PMID 8798769]
- Slc8a3 acts causally upstream of or within hematopoietic progenitor cell differentiation [PMID 24029230]
- Slc8a3 acts causally upstream of or within metal ion transport [PMID 8798769]
Other statements:
- Slc8a3 (located in plasma membrane) [PMID 8798769]